VAC14
Type: protein
Organism: Homo sapiens
Identifier: Q08AM6
Protein name: Protein VAC14 homolog

Targets:
- VAC14 stabilizes FIG4 by binding. PMID 20630877
- VAC14 is a component of PAS complex (complex). PMID 17556371